Bai2003_G1phaseRegulation (BioModels BIOMD0000000242)

Organism: Murinae
Publication: PMID 12695688
Annotated as: Reactome REACT_1590, GO:0000114

This a model from the article:
Theoretical and experimental evidence for hysteresis in cell proliferation.
Bai S, Goodrich D, Thron CD, Tecarro E, Obeyesekere M. Cell Cycle. 2003 Jan-Feb;2(1):46-52. 12695688 ,
Abstract:
We propose a mathematical model for the regulation of the G1-phase of the mammalian cell cycle taking into account interactions of cyclin D/cdk4, cyclin E/cdk2, Rb and E2F. Mathematical analysis of this model predicts that a change in the proliferative status in response to a change in concentrations of serum growth factors will exhibit the property of hysteresis: the concentration of growth factors required to induce proliferation is higher than the concentration required to maintain proliferation. We experimentally confirmed this prediction in mouse embryonic fibroblasts in vitro. In agreement with the mathematical model, this indicates that changes in proliferative mode caused by small changes in concentrations of growth factors are not easily reversible. Based on this study, we discuss the importance of proliferation hysteresis for cell cycle regulation.
The original model was taken from the Cell Cycle DataBase (CCDB). Variable added: assignment rule for denoting phosphorylated Rb (Rb_phosphorylated i.e(RT-RS-R)) created.

Compartments: cell (size 1) GO:0005623

Species
- D: symbol D_1; initial 0; UniProt Q9JKW8; UniProt P25322 Ccnd1
- E: symbol E_1; initial 0; UniProt P97377 Cdk2; UniProt Q61457 Ccne1
- R: symbol R_1; initial 2.5; UniProt P13405 Rb1
- RS: symbol RS_1; initial 0; UniProt Q61501 E2f1
- theta: symbol theta_1; initial 0; UniProt Q61501 E2f1
- X: symbol X_1; initial 0

Reactions
1. cyclinD synthesis: (nothing) => D
   rate = cell * aD_1 * GF_1 / (k1_1^(-1) + GF_1)
   GO:0006412
2. cyclinD degradation: D => (nothing)
   modifiers: D, E (raises the rate)
   rate = cell * dD_1 * E_1 * D_1
   GO:0008054
3. cyclinE synthesis: (nothing) => E
   modifier: theta (raises the rate)
   rate = cell * aE_1 * (GF_1 / (k2_1^(-1) + GF_1) + aF_1 * theta_1)
   GO:0006412
4. cyclinE degradation: E => (nothing)
   modifiers: X (raises the rate), E
   rate = cell * dE_1 * X_1 * E_1
   GO:0008054
5. pRB synthesis: (nothing) => R
   modifiers: RS, R, X
   rate = cell * pX_1 * (RT_1 - RS_1 - R_1) * X_1 / (qX_1 + RT_1 - RS_1 - R_1 + X_1)
   GO:0006412
6. pRB/E2F complex association: R + theta => RS
   rate = cell * Mass_Action_2_1(pS_1, R_1, theta_1)
   GO:0035189
7. pRB/E2F complex dissociation via cyclin D: RS => theta
   modifiers: RS, D (raises the rate)
   rate = cell * pD_1 * RS_1 * D_1 / (qD_1 + RS_1 + D_1)
   GO:0043241
8. pRB/E2F complex dissociation via cyclin E: RS => theta
   modifiers: RS, E (raises the rate)
   rate = cell * pE_1 * RS_1 * E_1 / (qE_1 + RS_1 + E_1)
   GO:0043241
9. E2F synthesis: (nothing) => theta
   modifier: theta
   rate = cell * atheta_1 * (GF_1 / (k3_1^(-1) + GF_1) + fC_1_1 * theta_1)
   GO:0006412
10. E2F degradation via cell cycle progression: theta => (nothing)
   modifiers: theta, X (raises the rate)
   rate = cell * dtheta_1 * X_1 / (qtheta_1 + X_1) * theta_1
   GO:0030163
11. cell cycle progression go: (nothing) => X
   modifiers: E (raises the rate), theta (raises the rate), X
   rate = cell * (aX_1 * E_1 + f_1 * theta_1 + g_1 * X_1^2 * E_1)
   GO:0051726
12. cell cycle progression slow: X => (nothing)
   modifier: X
   rate = cell * dX_1 * X_1
   GO:0051726

Rules and equations
- Rb_phos = RT_1 - RS_1 - R_1

Functions
- Mass_Action_2_1(k1, S1, S2) = k1 * S1 * S2

Parameters
GF_1 (GF) = 6.3; k1_1 (k1) = 0.05; dD_1 (dD) = 0.4; aD_1 (aD) = 0.4; aE_1 (aE) = 0.16; k2_1 (k2) = 1000; aF_1 (aF) = 0.9; pX_1 (pX) = 0.48; RT_1 (RT) = 2.5; qX_1 (qX) = 0.8; pS_1 (pS) = 0.6; pD_1 (pD) = 0.48
qD_1 (qD) = 0.6; pE_1 (pE) = 0.096; qE_1 (qE) = 0.6; atheta_1 (atheta) = 0.05; k3_1 (k3) = 1.5; dtheta_1 (dtheta) = 0.12; qtheta_1 (qtheta) = 0.3; aX_1 (aX) = 0.08; f_1 (f) = 0.35; g_1 (g) = 0.528; dX_1 (dX) = 1.04; dE_1 (dE) = 0.2
fC_1_1 (fe) = 0.003